A KEGG ortholog group

## Functional classification
* KEGG Orthology (KO) > Brite Hierarchies > Protein families: genetic information processing > Mitochondrial biogenesis
* Mitochondrial biogenesis > Mitochondrial protein import machinery > Inner mambrane > MICOS complex

Name of this ortholog: MICOS complex subunit MIC26
KEGG ortholog K24625
Symbol: APOO

## Genes in model organisms
* Homo sapiens (human): APOO
* Mus musculus (house mouse): Apoo
* Rattus norvegicus (rat): Apoo, Apool2
* Danio rerio (zebrafish): apoob, apooa

## References
* Lamant M et al. ApoO, a novel apolipoprotein, is an original glycoprotein up-regulated by diabetes in human heart. J Biol Chem 281:36289-302 (2006) doi:10.1074/jbc.M510861200
